Caption: The three pathways for the acquisition of G3P in relapsing-fever and Lyme disease spirochetes. Evidence for pathways 1 and 2 is present in both groups of spirochetes, while pathway 3 is restricted to the relapsing-fever spirochetes.
Paper: Glycerol-3-Phosphate Acquisition in Spirochetes: Distribution and Biological Activity of Glycerophosphodiester Phosphodiesterase (GlpQ) among Borrelia Species. Tom G. Schwan, et al. J Bacteriol. 2003 Feb;185(4):1346-1356. PMC142843, F7
Pathway figure: The three pathways for the acquisition of G3P in relapsing-fever and Lyme disease spirochetes
